MNXR206746: reaction in the MetaNetX namespace

Reaction: acetyl-CoA (MNXM1104266) + 18-CoA-18-oxo-dinorleukotriene B4 (MNXM734415) = 18,20-dioxo-20-CoA-leukotriene B4 (MNXM1560430) + CoA (MNXM727276)
Mass and charge balanced.

The same reaction in each source database:
- VMH RE3559M: Coenzyme A + 18,20-dioxo-20-CoA-leukotriene B4 => Acetyl-CoA + 18-CoA-18-oxo-dinorleukotriene B4
- VMH RE3559X: Coenzyme A + 18,20-dioxo-20-CoA-leukotriene B4 => Acetyl-CoA + 18-CoA-18-oxo-dinorleukotriene B4
